Organism: Homo sapiens (Human)

Member: Cytochrome P450 4F12, gene CYP4F12, UniProt Q9HCS2, EC 1.14.14.1
  an organic molecule + reduced [NADPH--hemoprotein reductase] + O2 => an alcohol + oxidized [NADPH--hemoprotein reductase] + H2O + H(+) [RHEA:17149] PMID:11162607
  (5Z,8Z,11Z,14Z)-eicosatetraenoate + reduced [NADPH--hemoprotein reductase] + O2 => 18-hydroxy-(5Z,8Z,11Z,14Z)-eicosatetraenoate + oxidized [NADPH--hemoprotein reductase] + H2O + H(+) [RHEA:39811] PMID:11162607
  (7Z,10Z,13Z,16Z,19Z)-docosapentaenoate + reduced [NADPH--hemoprotein reductase] + O2 => 10,11-epoxy-(7Z,13Z,16Z,19Z)-docosatetraenoate + oxidized [NADPH--hemoprotein reductase] + H2O + H(+) [RHEA:51108] PMID:16112640
  (7Z,10Z,13Z,16Z,19Z)-docosapentaenoate + reduced [NADPH--hemoprotein reductase] + O2 => 13,14-epoxy-(7Z,10Z,16Z,19Z)-docosatetraenoate + oxidized [NADPH--hemoprotein reductase] + H2O + H(+) [RHEA:51104] PMID:16112640
  (7Z,10Z,13Z,16Z,19Z)-docosapentaenoate + reduced [NADPH--hemoprotein reductase] + O2 => 16,17-epoxy-(7Z,10Z,13Z,19Z)-docosatetraenoate + oxidized [NADPH--hemoprotein reductase] + H2O + H(+) [RHEA:51100] PMID:16112640
  (7Z,10Z,13Z,16Z,19Z)-docosapentaenoate + reduced [NADPH--hemoprotein reductase] + O2 => 19,20-epoxy-(7Z,10Z,13Z,16Z)-docosatetraenoate + oxidized [NADPH--hemoprotein reductase] + H2O + H(+) [RHEA:51096] PMID:16112640
  (4Z,7Z,10Z,13Z,16Z,19Z)-docosahexaenoate + reduced [NADPH--hemoprotein reductase] + O2 => 10,11-epoxy-(4Z,7Z,13Z,16Z,19Z)-docosapentaenoate + oxidized [NADPH--hemoprotein reductase] + H2O + H(+) [RHEA:51092] PMID:16112640
  (4Z,7Z,10Z,13Z,16Z,19Z)-docosahexaenoate + reduced [NADPH--hemoprotein reductase] + O2 => 13,14-epoxy-(4Z,7Z,10Z,16Z,19Z)-docosapentaenoate + oxidized [NADPH--hemoprotein reductase] + H2O + H(+) [RHEA:51088] PMID:16112640
  (4Z,7Z,10Z,13Z,16Z,19Z)-docosahexaenoate + reduced [NADPH--hemoprotein reductase] + O2 => 16,17-epoxy-(4Z,7Z,10Z,13Z,19Z)-docosapentaenoate + oxidized [NADPH--hemoprotein reductase] + H2O + H(+) [RHEA:51084] PMID:16112640
  (4Z,7Z,10Z,13Z,16Z,19Z)-docosahexaenoate + reduced [NADPH--hemoprotein reductase] + O2 => 19,20-epoxy-(4Z,7Z,10Z,13Z,16Z)-docosapentaenoate + oxidized [NADPH--hemoprotein reductase] + H2O + H(+) [RHEA:51080] PMID:16112640
  Cofactors: heme
  Location: Endoplasmic reticulum membrane. Microsome membrane
  Evidence for the pathway: experimental (PMID:11162607)
Member: Cytochrome P450 4F2, gene CYP4F2, UniProt P78329, EC 1.14.14.1, 1.14.14.79, 1.14.14.94, 1.14.14.78
  an organic molecule + reduced [NADPH--hemoprotein reductase] + O2 => an alcohol + oxidized [NADPH--hemoprotein reductase] + H2O + H(+) [RHEA:17149] PMID:10660572, PMID:11997390, PMID:24138531, PMID:8026587
  (5Z,8Z,11Z,14Z)-eicosatetraenoate + reduced [NADPH--hemoprotein reductase] + O2 => 20-hydroxy-(5Z,8Z,11Z,14Z)-eicosatetraenoate + oxidized [NADPH--hemoprotein reductase] + H2O + H(+) [RHEA:39755] PMID:10660572, PMID:17341693, PMID:18577768, PMID:24138531
  (5Z,8Z,11Z)-eicosatrienoate + reduced [NADPH--hemoprotein reductase] + O2 => 20-hydroxy-(5Z,8Z,11Z)-eicosatrienoate + oxidized [NADPH--hemoprotein reductase] + H2O + H(+) [RHEA:50164] PMID:18577768
  (5Z,8Z,11Z,14Z,17Z)-eicosapentaenoate + reduced [NADPH--hemoprotein reductase] + O2 => 20-hydroxy-(5Z,8Z,11Z,14Z,17Z)-eicosapentaenoate + oxidized [NADPH--hemoprotein reductase] + H2O + H(+) [RHEA:39791] PMID:18577768
  (4Z,7Z,10Z,13Z,16Z,19Z)-docosahexaenoate + reduced [NADPH--hemoprotein reductase] + O2 => 22-hydroxy-(4Z,7Z,10Z,13Z,16Z,19Z)-docosahexaenoate + oxidized [NADPH--hemoprotein reductase] + H2O + H(+) [RHEA:40155] PMID:18577768
  8,9-epoxy-(5Z,11Z,14Z)-eicosatrienoate + reduced [NADPH--hemoprotein reductase] + O2 => 20-hydroxy-8,9-epoxy-(5Z,11Z,14Z)-eicosatrienoate + oxidized [NADPH--hemoprotein reductase] + H2O + H(+) [RHEA:53572] PMID:15145985
  (9S,10R)-epoxy-octadecanoate + reduced [NADPH--hemoprotein reductase] + O2 => 18-hydroxy-(9S,10R)-epoxy-octadecanoate + oxidized [NADPH--hemoprotein reductase] + H2O + H(+) [RHEA:53552] PMID:15145985
  (9R,10S)-epoxy-octadecanoate + reduced [NADPH--hemoprotein reductase] + O2 => 18-hydroxy-(9R,10S)-epoxy-octadecanoate + oxidized [NADPH--hemoprotein reductase] + H2O + H(+) [RHEA:53556] PMID:15145985
  12,13-epoxy-(9Z)-octadecenoate + reduced [NADPH--hemoprotein reductase] + O2 => 18-hydroxy-12,13-epoxy-(9Z)-octadecenoate + oxidized [NADPH--hemoprotein reductase] + H2O + H(+) [RHEA:53568] PMID:15145985
  9,10-epoxy-(12Z)-octadecenoate + reduced [NADPH--hemoprotein reductase] + O2 => 18-hydroxy-9,10-epoxy-(12Z)-octadecenoate + oxidized [NADPH--hemoprotein reductase] + H2O + H(+) [RHEA:53564] PMID:15145985
  8-hydroxy-(5Z,9E,11Z,14Z)-eicosatetraenoate + reduced [NADPH--hemoprotein reductase] + O2 => 8,20-dihydroxy-(5Z,9E,11Z,14Z)-eicosatetraenoate + oxidized [NADPH--hemoprotein reductase] + H2O + H(+) [RHEA:48660] PMID:10833273
  12-hydroxy-(5Z,8Z,10E,14Z)-eicosatetraenoate + reduced [NADPH--hemoprotein reductase] + O2 => 12,20-dihydroxy-(5Z,8Z,10E,14Z)-eicosatetraenoate + oxidized [NADPH--hemoprotein reductase] + H2O + H(+) [RHEA:48664] PMID:10833273
  12-hydroxyoctadecanoate + reduced [NADPH--hemoprotein reductase] + O2 => 12,18-dihydroxyoctadecanoate + oxidized [NADPH--hemoprotein reductase] + H2O + H(+) [RHEA:49376] PMID:10833273
  docosanoate + reduced [NADPH--hemoprotein reductase] + O2 => 22-hydroxydocosanoate + oxidized [NADPH--hemoprotein reductase] + H2O + H(+) [RHEA:40079] PMID:16547005
  22-hydroxydocosanoate + reduced [NADPH--hemoprotein reductase] + O2 => 22-oxodocosanoate + oxidized [NADPH--hemoprotein reductase] + 2 H2O + H(+) [RHEA:39055] PMID:18182499
  22-oxodocosanoate + reduced [NADPH--hemoprotein reductase] + O2 => docosanedioate + oxidized [NADPH--hemoprotein reductase] + H2O + 2 H(+) [RHEA:39043] PMID:18182499
  tetracosanoate + reduced [NADPH--hemoprotein reductase] + O2 => 24-hydroxytetracosanoate + oxidized [NADPH--hemoprotein reductase] + H2O + H(+) [RHEA:39719] PMID:16547005
  hexacosanoate + reduced [NADPH--hemoprotein reductase] + O2 => 26-hydroxyhexacosanoate + oxidized [NADPH--hemoprotein reductase] + H2O + H(+) [RHEA:40083] PMID:16547005
  26-hydroxyhexacosanoate + reduced [NADPH--hemoprotein reductase] + O2 => 26-oxohexacosanoate + oxidized [NADPH--hemoprotein reductase] + 2 H2O + H(+) [RHEA:39059] PMID:16547005
  26-oxohexacosanoate + reduced [NADPH--hemoprotein reductase] + O2 => hexacosanedioate + oxidized [NADPH--hemoprotein reductase] + H2O + 2 H(+) [RHEA:39047] PMID:16547005, PMID:18182499
  3-hydroxyoctadecanoate + reduced [NADPH--hemoprotein reductase] + O2 => 3,18-dihydroxyoctadecanoate + oxidized [NADPH--hemoprotein reductase] + H2O + H(+) [RHEA:39735] PMID:18065749
  3-hydroxyhexadecanoate + reduced [NADPH--hemoprotein reductase] + O2 => 3,16-dihydroxyhexadecanoate + oxidized [NADPH--hemoprotein reductase] + H2O + H(+) [RHEA:39731] PMID:18065749
  leukotriene B4 + reduced [NADPH--hemoprotein reductase] + O2 => 20-hydroxy-leukotriene B4 + oxidized [NADPH--hemoprotein reductase] + H2O + H(+) [RHEA:22176] PMID:10833273, PMID:8026587, PMID:9799565
  6-trans-leukotriene B4 + reduced [NADPH--hemoprotein reductase] + O2 => 20-hydroxy-6-trans-leukotriene B4 + oxidized [NADPH--hemoprotein reductase] + H2O + H(+) [RHEA:48676] PMID:10833273
  lipoxin A4 + reduced [NADPH--hemoprotein reductase] + O2 => 20-hydroxy-lipoxin A4 + oxidized [NADPH--hemoprotein reductase] + H2O + H(+) [RHEA:48648] PMID:10833273
  menaquinone-4 + reduced [NADPH--hemoprotein reductase] + O2 => omega-hydroxymenaquinone-4 + oxidized [NADPH--hemoprotein reductase] + H2O + H(+) [RHEA:41520] PMID:24138531
  phylloquinone + reduced [NADPH--hemoprotein reductase] + O2 => omega-hydroxyphylloquinone + oxidized [NADPH--hemoprotein reductase] + H2O + H(+) [RHEA:41516] PMID:24138531
  (+)-alpha-tocopherol + reduced [NADPH--hemoprotein reductase] + O2 => 13-hydroxy-alpha-tocopherol + oxidized [NADPH--hemoprotein reductase] + H2O + H(+) [RHEA:45108] PMID:11997390
  gamma-tocopherol + NADPH + O2 + H(+) => 13-hydroxy-gamma-tocopherol + NADP(+) + H2O [RHEA:45112] PMID:11997390
  Cofactors: heme
  Regulation: Inhibited by dietary sesamin.
  Location: Microsome membrane; Peripheral membrane protein. Endoplasmic reticulum membrane; Peripheral membrane protein
  Function: A cytochrome P450 monooxygenase involved in the metabolism of various endogenous substrates, including fatty acids, eicosanoids and vitamins (PubMed:10660572, PubMed:10833273, PubMed:11997390, PubMed:17341693, PubMed:18574070, PubMed:18577768). Mechanistically, uses molecular oxygen inserting one oxygen atom into a substrate, and reducing the second into a water molecule, with two electrons provided by NADPH via cytochrome P450 reductase (CPR; NADPH-ferrihemoprotein reductase). Catalyzes predominantly the oxidation of the terminal carbon (omega-oxidation) of long- and very long-chain fatty acids. Displays high omega-hydroxylase activity toward polyunsaturated fatty acids (PUFAs) (PubMed:18577768). Participates in the conversion of arachidonic acid to omega-hydroxyeicosatetraenoic acid (20-HETE), a signaling molecule acting both as vasoconstrictive and natriuretic with overall effect on arterial blood pressure (PubMed:10660572, PubMed:17341693, PubMed:18574070). Plays a role in the oxidative inactivation of eicosanoids, including both pro-inflammatory and anti-inflammatory mediators such as leukotriene B4 (LTB4), lipoxin A4 (LXA4), and several HETEs (PubMed:10660572, PubMed:10833273, PubMed:17341693, PubMed:18574070, PubMed:18577768, PubMed:8026587, PubMed:9799565). Catalyzes omega-hydroxylation of 3-hydroxy fatty acids (PubMed:18065749). Converts monoepoxides of linoleic acid leukotoxin and isoleukotoxin to omega-hydroxylated metabolites (PubMed:15145985). Contributes to the degradation of very long-chain fatty acids (VLCFAs) by catalyzing successive omega-oxidations and chain shortening (PubMed:16547005, PubMed:18182499). Plays an important role in vitamin metabolism by chain shortening. Catalyzes omega-hydroxylation of the phytyl chain of tocopherols (forms of vitamin E), with preference for gamma-tocopherols over alpha-tocopherols, thus promoting retention of alpha-tocopherols in tissues (PubMed:11997390). Omega-hydroxylates and inactivates phylloquinone (vitamin K1), and menaquinone-4 (MK-4, a form of vitamin K2), both acting as cofactors in blood coagulation (PubMed:19297519, PubMed:24138531).
  Evidence for the pathway: experimental (PMID:10833273)
Member: Cytochrome P450 4F3, gene CYP4F3, UniProt Q08477, EC 1.14.14.1, 1.14.14.79, 1.14.14.94
  an alcohol + oxidized [NADPH--hemoprotein reductase] + H2O + H(+) => an organic molecule + reduced [NADPH--hemoprotein reductase] + O2 [RHEA:17149] PMID:11461919, PMID:16820285, PMID:8486631
  leukotriene B4 + reduced [NADPH--hemoprotein reductase] + O2 => 20-hydroxy-leukotriene B4 + oxidized [NADPH--hemoprotein reductase] + H2O + H(+) [RHEA:22176] PMID:11461919, PMID:15364545, PMID:8486631, PMID:9675028
  20-hydroxy-leukotriene B4 + reduced [NADPH--hemoprotein reductase] + O2 => 20-oxo-leukotriene B4 + oxidized [NADPH--hemoprotein reductase] + 2 H2O + H(+) [RHEA:48668] PMID:9675028
  20-oxo-leukotriene B4 + reduced [NADPH--hemoprotein reductase] + O2 => 20-carboxy-leukotriene B4 + oxidized [NADPH--hemoprotein reductase] + H2O + 2 H(+) [RHEA:48672] PMID:9675028
  (5Z,8Z,11Z)-eicosatrienoate + reduced [NADPH--hemoprotein reductase] + O2 => 20-hydroxy-(5Z,8Z,11Z)-eicosatrienoate + oxidized [NADPH--hemoprotein reductase] + H2O + H(+) [RHEA:50164] PMID:18577768
  (5Z,8Z,11Z,14Z)-eicosatetraenoate + reduced [NADPH--hemoprotein reductase] + O2 => 20-hydroxy-(5Z,8Z,11Z,14Z)-eicosatetraenoate + oxidized [NADPH--hemoprotein reductase] + H2O + H(+) [RHEA:39755] PMID:11461919, PMID:15364545, PMID:18577768
  (5Z,8Z,11Z,14Z,17Z)-eicosapentaenoate + reduced [NADPH--hemoprotein reductase] + O2 => 19-hydroxy-(5Z,8Z,11Z,14Z,17Z)-eicosapentaenoate + oxidized [NADPH--hemoprotein reductase] + H2O + H(+) [RHEA:39787] PMID:18577768
  (5Z,8Z,11Z,14Z,17Z)-eicosapentaenoate + reduced [NADPH--hemoprotein reductase] + O2 => 20-hydroxy-(5Z,8Z,11Z,14Z,17Z)-eicosapentaenoate + oxidized [NADPH--hemoprotein reductase] + H2O + H(+) [RHEA:39791] PMID:18577768
  (4Z,7Z,10Z,13Z,16Z,19Z)-docosahexaenoate + reduced [NADPH--hemoprotein reductase] + O2 => 21-hydroxy-(4Z,7Z,10Z,13Z,16Z,19Z)-docosahexaenoate + oxidized [NADPH--hemoprotein reductase] + H2O + H(+) [RHEA:50088] PMID:18577768
  (4Z,7Z,10Z,13Z,16Z,19Z)-docosahexaenoate + reduced [NADPH--hemoprotein reductase] + O2 => 22-hydroxy-(4Z,7Z,10Z,13Z,16Z,19Z)-docosahexaenoate + oxidized [NADPH--hemoprotein reductase] + H2O + H(+) [RHEA:40155] PMID:18577768
  8,9-epoxy-(5Z,11Z,14Z)-eicosatrienoate + reduced [NADPH--hemoprotein reductase] + O2 => 20-hydroxy-8,9-epoxy-(5Z,11Z,14Z)-eicosatrienoate + oxidized [NADPH--hemoprotein reductase] + H2O + H(+) [RHEA:53572] PMID:15145985
  11,12-epoxy-(5Z,8Z,14Z)-eicosatrienoate + reduced [NADPH--hemoprotein reductase] + O2 => 20-hydroxy-11,12-epoxy-(5Z,8Z,14Z)-eicosatrienoate + oxidized [NADPH--hemoprotein reductase] + H2O + H(+) [RHEA:53576] PMID:15145985
  14,15-epoxy-(5Z,8Z,11Z)-eicosatrienoate + reduced [NADPH--hemoprotein reductase] + O2 => 20-hydroxy-14,15-epoxy-(5Z,8Z,11Z)-eicosatrienoate + oxidized [NADPH--hemoprotein reductase] + H2O + H(+) [RHEA:53580] PMID:15145985
  12,13-epoxy-(9Z)-octadecenoate + reduced [NADPH--hemoprotein reductase] + O2 => 18-hydroxy-12,13-epoxy-(9Z)-octadecenoate + oxidized [NADPH--hemoprotein reductase] + H2O + H(+) [RHEA:53568] PMID:15145985
  9,10-epoxy-(12Z)-octadecenoate + reduced [NADPH--hemoprotein reductase] + O2 => 18-hydroxy-9,10-epoxy-(12Z)-octadecenoate + oxidized [NADPH--hemoprotein reductase] + H2O + H(+) [RHEA:53564] PMID:15145985
  9,10-epoxyoctadecanoate + reduced [NADPH--hemoprotein reductase] + O2 => 18-hydroxy-9,10-epoxy-octadecanoate + oxidized [NADPH--hemoprotein reductase] + H2O + H(+) [RHEA:53560] PMID:15145985
  (12R)-hydroxy-(9Z)-octadecenoate + reduced [NADPH--hemoprotein reductase] + O2 => (12R),18-dihydroxy-(9Z)-octadecenoate + oxidized [NADPH--hemoprotein reductase] + H2O + H(+) [RHEA:49384] PMID:9675028
  12-hydroxyoctadecanoate + reduced [NADPH--hemoprotein reductase] + O2 => 12,18-dihydroxyoctadecanoate + oxidized [NADPH--hemoprotein reductase] + H2O + H(+) [RHEA:49376] PMID:9675028
  5-hydroxy-(6E,8Z,11Z,14Z)-eicosatetraenoate + reduced [NADPH--hemoprotein reductase] + O2 => 5,20-dihydroxy-(6E,8Z,11Z,14Z)-eicosatetraenoate + oxidized [NADPH--hemoprotein reductase] + H2O + H(+) [RHEA:48656] PMID:15364545, PMID:9675028
  8-hydroxy-(5Z,9E,11Z,14Z)-eicosatetraenoate + reduced [NADPH--hemoprotein reductase] + O2 => 8,20-dihydroxy-(5Z,9E,11Z,14Z)-eicosatetraenoate + oxidized [NADPH--hemoprotein reductase] + H2O + H(+) [RHEA:48660] PMID:15364545, PMID:9675028
  12-hydroxy-(5Z,8Z,10E,14Z)-eicosatetraenoate + reduced [NADPH--hemoprotein reductase] + O2 => 12,20-dihydroxy-(5Z,8Z,10E,14Z)-eicosatetraenoate + oxidized [NADPH--hemoprotein reductase] + H2O + H(+) [RHEA:48664] PMID:15364545, PMID:9675028
  5-hydroxy-(6E,8Z,11Z,14Z,17Z)-eicosapentaenoate + reduced [NADPH--hemoprotein reductase] + O2 => 5,20-dihydroxy-(6E,8Z,11Z,14Z,17Z)-eicosapentaenoate + oxidized [NADPH--hemoprotein reductase] + H2O + H(+) [RHEA:49380] PMID:9675028
  lipoxin A4 + reduced [NADPH--hemoprotein reductase] + O2 => 20-hydroxy-lipoxin A4 + oxidized [NADPH--hemoprotein reductase] + H2O + H(+) [RHEA:48648] PMID:15364545
  lipoxin B4 + reduced [NADPH--hemoprotein reductase] + O2 => 20-hydroxy-lipoxin B4 + oxidized [NADPH--hemoprotein reductase] + H2O + H(+) [RHEA:48652] PMID:15364545, PMID:9675028
  22-hydroxydocosanoate + reduced [NADPH--hemoprotein reductase] + O2 => 22-oxodocosanoate + oxidized [NADPH--hemoprotein reductase] + 2 H2O + H(+) [RHEA:39055] PMID:18182499
  22-oxodocosanoate + reduced [NADPH--hemoprotein reductase] + O2 => docosanedioate + oxidized [NADPH--hemoprotein reductase] + H2O + 2 H(+) [RHEA:39043] PMID:18182499
  (5Z,8Z,11Z)-eicosatrienoate + reduced [NADPH--hemoprotein reductase] + O2 => 20-hydroxy-(5Z,8Z,11Z)-eicosatrienoate + oxidized [NADPH--hemoprotein reductase] + H2O + H(+) [RHEA:50164] PMID:18577768
  (5Z,8Z,11Z,14Z)-eicosatetraenoate + reduced [NADPH--hemoprotein reductase] + O2 => 20-hydroxy-(5Z,8Z,11Z,14Z)-eicosatetraenoate + oxidized [NADPH--hemoprotein reductase] + H2O + H(+) [RHEA:39755] PMID:11461919, PMID:16820285, PMID:18577768
  (5Z,8Z,11Z,14Z,17Z)-eicosapentaenoate + reduced [NADPH--hemoprotein reductase] + O2 => 19-hydroxy-(5Z,8Z,11Z,14Z,17Z)-eicosapentaenoate + oxidized [NADPH--hemoprotein reductase] + H2O + H(+) [RHEA:39787] PMID:18577768
  (5Z,8Z,11Z,14Z,17Z)-eicosapentaenoate + reduced [NADPH--hemoprotein reductase] + O2 => 20-hydroxy-(5Z,8Z,11Z,14Z,17Z)-eicosapentaenoate + oxidized [NADPH--hemoprotein reductase] + H2O + H(+) [RHEA:39791] PMID:16820285, PMID:18577768
  (4Z,7Z,10Z,13Z,16Z,19Z)-docosahexaenoate + reduced [NADPH--hemoprotein reductase] + O2 => 21-hydroxy-(4Z,7Z,10Z,13Z,16Z,19Z)-docosahexaenoate + oxidized [NADPH--hemoprotein reductase] + H2O + H(+) [RHEA:50088] PMID:18577768
  (4Z,7Z,10Z,13Z,16Z,19Z)-docosahexaenoate + reduced [NADPH--hemoprotein reductase] + O2 => 22-hydroxy-(4Z,7Z,10Z,13Z,16Z,19Z)-docosahexaenoate + oxidized [NADPH--hemoprotein reductase] + H2O + H(+) [RHEA:40155] PMID:16820285, PMID:18577768
  8,9-epoxy-(5Z,11Z,14Z)-eicosatrienoate + reduced [NADPH--hemoprotein reductase] + O2 => 20-hydroxy-8,9-epoxy-(5Z,11Z,14Z)-eicosatrienoate + oxidized [NADPH--hemoprotein reductase] + H2O + H(+) [RHEA:53572] PMID:15145985
  14,15-epoxy-(5Z,8Z,11Z)-eicosatrienoate + reduced [NADPH--hemoprotein reductase] + O2 => 20-hydroxy-14,15-epoxy-(5Z,8Z,11Z)-eicosatrienoate + oxidized [NADPH--hemoprotein reductase] + H2O + H(+) [RHEA:53580] PMID:15145985
  12,13-epoxy-(9Z)-octadecenoate + reduced [NADPH--hemoprotein reductase] + O2 => 18-hydroxy-12,13-epoxy-(9Z)-octadecenoate + oxidized [NADPH--hemoprotein reductase] + H2O + H(+) [RHEA:53568] PMID:15145985
  9,10-epoxy-(12Z)-octadecenoate + reduced [NADPH--hemoprotein reductase] + O2 => 18-hydroxy-9,10-epoxy-(12Z)-octadecenoate + oxidized [NADPH--hemoprotein reductase] + H2O + H(+) [RHEA:53564] PMID:15145985
  9,10-epoxyoctadecanoate + reduced [NADPH--hemoprotein reductase] + O2 => 18-hydroxy-9,10-epoxy-octadecanoate + oxidized [NADPH--hemoprotein reductase] + H2O + H(+) [RHEA:53560] PMID:15145985
  docosanoate + reduced [NADPH--hemoprotein reductase] + O2 => 22-hydroxydocosanoate + oxidized [NADPH--hemoprotein reductase] + H2O + H(+) [RHEA:40079] PMID:16547005
  22-hydroxydocosanoate + reduced [NADPH--hemoprotein reductase] + O2 => 22-oxodocosanoate + oxidized [NADPH--hemoprotein reductase] + 2 H2O + H(+) [RHEA:39055] PMID:18182499
  22-oxodocosanoate + reduced [NADPH--hemoprotein reductase] + O2 => docosanedioate + oxidized [NADPH--hemoprotein reductase] + H2O + 2 H(+) [RHEA:39043] PMID:18182499
  tetracosanoate + reduced [NADPH--hemoprotein reductase] + O2 => 24-hydroxytetracosanoate + oxidized [NADPH--hemoprotein reductase] + H2O + H(+) [RHEA:39719] PMID:16547005
  hexacosanoate + reduced [NADPH--hemoprotein reductase] + O2 => 26-hydroxyhexacosanoate + oxidized [NADPH--hemoprotein reductase] + H2O + H(+) [RHEA:40083] PMID:16547005
  26-hydroxyhexacosanoate + reduced [NADPH--hemoprotein reductase] + O2 => 26-oxohexacosanoate + oxidized [NADPH--hemoprotein reductase] + 2 H2O + H(+) [RHEA:39059] PMID:16547005, PMID:18182499
  26-oxohexacosanoate + reduced [NADPH--hemoprotein reductase] + O2 => hexacosanedioate + oxidized [NADPH--hemoprotein reductase] + H2O + 2 H(+) [RHEA:39047] PMID:16547005, PMID:18182499
  3-hydroxyoctadecanoate + reduced [NADPH--hemoprotein reductase] + O2 => 3,18-dihydroxyoctadecanoate + oxidized [NADPH--hemoprotein reductase] + H2O + H(+) [RHEA:39735] PMID:18065749
  3-hydroxyhexadecanoate + reduced [NADPH--hemoprotein reductase] + O2 => 3,16-dihydroxyhexadecanoate + oxidized [NADPH--hemoprotein reductase] + H2O + H(+) [RHEA:39731] PMID:18065749
  Cofactors: heme
  Regulation: Inhibited by carbon monoxide (CO).
  Location: Endoplasmic reticulum membrane; Single-pass membrane protein. Microsome membrane; Single-pass membrane protein
  Function: A cytochrome P450 monooxygenase involved in the metabolism of various endogenous substrates, including fatty acids and their oxygenated derivatives (oxylipins) (PubMed:11461919, PubMed:15145985, PubMed:16547005, PubMed:16820285, PubMed:18065749, PubMed:18182499, PubMed:18577768, PubMed:8486631, PubMed:9675028). Mechanistically, uses molecular oxygen inserting one oxygen atom into a substrate, and reducing the second into a water molecule, with two electrons provided by NADPH via cytochrome P450 reductase (CPR; NADPH-ferrihemoprotein reductase) (PubMed:9675028). May play a role in inactivation of pro-inflammatory and anti-inflammatory oxylipins during the resolution of inflammation (PubMed:11461919, PubMed:15145985, PubMed:15364545, PubMed:16547005, PubMed:16820285, PubMed:18065749, PubMed:18182499, PubMed:18577768, PubMed:8486631, PubMed:9675028).
  Function: [Isoform CYP4F3A]: Catalyzes predominantly the oxidation of the terminal carbon (omega-oxidation) of oxylipins in myeloid cells, displaying higher affinity for arachidonate metabolite leukotriene B4 (LTB4) (PubMed:11461919, PubMed:15364545, PubMed:8486631, PubMed:9675028). Inactivates LTB4 via three successive oxidative transformations to 20-hydroxy-LTB4, then to 20-oxo-LTB4 and to 20-carboxy-LTB4 (PubMed:9675028). Has omega-hydroxylase activity toward long-chain fatty acid epoxides with preference for 8,9-epoxy-(5Z,11Z,14Z)-eicosatrienoate (EET) and 9,10-epoxyoctadecanoate (PubMed:15145985). Omega-hydroxylates monohydroxy polyunsaturated fatty acids (PUFAs), including hydroxyeicosatetraenoates (HETEs) and hydroxyeicosapentaenoates (HEPEs), to dihydroxy compounds (PubMed:15364545, PubMed:9675028). Contributes to the degradation of saturated very long-chain fatty acids (VLCFAs) such as docosanoic acid, by catalyzing successive omega-oxidations to the corresponding dicarboxylic acid, thereby initiating chain shortening (PubMed:18182499). Has low hydroxylase activity toward PUFAs (PubMed:11461919, PubMed:18577768).
  Function: [Isoform CYP4F3B]: Catalyzes predominantly the oxidation of the terminal carbon (omega-oxidation) of polyunsaturated fatty acids (PUFAs) (PubMed:11461919, PubMed:16820285, PubMed:18577768). Participates in the conversion of arachidonic acid to 20-hydroxyeicosatetraenoic acid (20-HETE), a signaling molecule acting both as vasoconstrictive and natriuretic with overall effect on arterial blood pressure (PubMed:11461919, PubMed:16820285, PubMed:18577768). Has high omega-hydroxylase activity toward other PUFAs, including eicosatrienoic acid (ETA), eicosapentaenoic acid (EPA) and docosahexaenoic acid (DHA) (PubMed:16820285, PubMed:18577768). Can also catalyze the oxidation of the penultimate carbon (omega-1 oxidation) of PUFAs with lower efficiency (PubMed:18577768). Contributes to the degradation of saturated very long-chain fatty acids (VLCFAs) such as docosanoic acid and hexacosanoic acid, by catalyzing successive omega-oxidations to the corresponding dicarboxylic acids, thereby initiating chain shortening (PubMed:16547005, PubMed:18182499). Omega-hydroxylates long-chain 3-hydroxy fatty acids, likely initiating the oxidative conversion to the corresponding 3-hydroxydicarboxylic fatty acids (PubMed:18065749). Has omega-hydroxylase activity toward long-chain fatty acid epoxides with preference for 8,9-epoxy-(5Z,11Z,14Z)-eicosatrienoate (EET) and 9,10-epoxyoctadecanoate (PubMed:15145985).
  Evidence for the pathway: experimental (PMID:11461919)
Member: Glutathione S-transferase 3, mitochondrial, gene MGST3, UniProt O14880, EC 2.5.1.-, 1.11.1.-, 4.4.1.20
  leukotriene A4 + glutathione => leukotriene C4 [RHEA:17617] PMID:9278457
  15-deoxy-Delta(12,14)-prostaglandin J2 + glutathione => 15-deoxy-Delta(12,14)-prostaglandin J2-S-(R)-glutathione [RHEA:75963] PMID:36370807
  (5S)-hydroperoxy-(6E,8Z,11Z,14Z)-eicosatetraenoate + 2 glutathione => (5S)-hydroxy-(6E,8Z,11Z,14Z)-eicosatetraenoate + glutathione disulfide + H2O [RHEA:48620] PMID:9278457
  Location: Mitochondrion outer membrane; Multi-pass membrane protein
  Function: Displays both glutathione S-transferase and glutathione peroxidase activities toward oxyeicosanoids, as part of cellular detoxification as well as synthesis of bioactive metabolites (PubMed:36370807, PubMed:9278457). Catalyzes conjugate addition of reduced glutathione to the alpha, beta-unsaturated C=C carbonyl group of eisosanoids such as leukotriene A4 and 15-deoxy-Delta12,14-prostaglandin J2 to form GSH adducts relevant to the inflammatory response (PubMed:36370807, PubMed:9278457). Catalyzes glutathione-dependent reduction of eicosanoid peroxides to yield the corresponding eicosanoid hydroxides (PubMed:9278457).
  Evidence for the pathway: curator inference (PMID:9278457)
Member: Cytosolic phospholipase A2, gene PLA2G4A, UniProt P47712, EC 3.1.1.4, 3.1.1.5
  a 1,2-diacyl-sn-glycero-3-phosphocholine + H2O => a 1-acyl-sn-glycero-3-phosphocholine + a fatty acid + H(+) [RHEA:15801] PMID:10358058, PMID:12672805, PMID:14709560, PMID:16617059, PMID:17472963, PMID:18451993, PMID:7794891, PMID:8619991, PMID:8702602
  a 1-O-alkyl-2-acyl-sn-glycero-3-phosphocholine + H2O => a 1-O-alkyl-sn-glycero-3-phosphocholine + a fatty acid + H(+) [RHEA:36231] PMID:10358058, PMID:7794891
  a 1-acyl-sn-glycero-3-phosphocholine + H2O => sn-glycerol 3-phosphocholine + a fatty acid + H(+) [RHEA:15177] PMID:12672805, PMID:16617059
  1-hexadecanoyl-2-(5Z,8Z,11Z,14Z-eicosatetraenoyl)-sn-glycero-3-phosphocholine + H2O => 1-hexadecanoyl-sn-glycero-3-phosphocholine + (5Z,8Z,11Z,14Z)-eicosatetraenoate + H(+) [RHEA:40427] PMID:10358058, PMID:12672805, PMID:14709560, PMID:16617059, PMID:17472963, PMID:7794891
  1,2-di-(5Z,8Z,11Z,14Z-eicosatetraenoyl)-sn-glycero-3-phosphocholine + H2O => 1-(5Z,8Z,11Z,14Z-eicosatetraenoyl)-sn-glycero-3-phosphocholine + (5Z,8Z,11Z,14Z)-eicosatetraenoate + H(+) [RHEA:41075] PMID:7794891
  1-octadecanoyl-2-(5Z,8Z,11Z,14Z-eicosatetraenoyl)-sn-glycero-3-phosphocholine + H2O => 1-octadecanoyl-sn-glycero-3-phosphocholine + (5Z,8Z,11Z,14Z)-eicosatetraenoate + H(+) [RHEA:40519] PMID:18451993, PMID:7794891, PMID:9425121
  1-hexadecanoyl-2-(9Z,12Z-octadecadienoyl)-sn-glycero-3-phosphocholine + H2O => (9Z,12Z)-octadecadienoate + 1-hexadecanoyl-sn-glycero-3-phosphocholine + H(+) [RHEA:40811] PMID:14709560
  1-octadecanoyl-2-(9Z,12Z,15Z-octadecatrienoyl)-sn-glycero-3-phosphocholine + H2O => (9Z,12Z,15Z)-octadecatrienoate + 1-octadecanoyl-sn-glycero-3-phosphocholine + H(+) [RHEA:41307] PMID:7794891
  1-(5Z,8Z,11Z,14Z-eicosatetraenoyl)-2-hexadecanoyl-sn-glycero-3-phosphocholine + H2O => 1-(5Z,8Z,11Z,14Z-eicosatetraenoyl)-sn-glycero-3-phosphocholine + hexadecanoate + H(+) [RHEA:41071] PMID:7794891
  1-O-hexadecyl-2-(5Z,8Z,11Z,14Z)-eicosatetraenoyl-sn-glycero-3-phosphocholine + H2O => 1-O-hexadecyl-sn-glycero-3-phosphocholine + (5Z,8Z,11Z,14Z)-eicosatetraenoate + H(+) [RHEA:41067] PMID:10358058, PMID:7794891
  1,2-di-(9Z-octadecenoyl)-sn-glycero-3-phospho-(1'-sn-glycerol) + H2O => 1-(9Z-octadecenoyl)-sn-glycero-3-phospho-(1'-sn-glycerol) + (9Z)-octadecenoate + H(+) [RHEA:41123] PMID:9425121
  1-octadecanoyl-2-(5Z,8Z,11Z,14Z-eicosatetraenoyl)-sn-glycero-3-phosphate + H2O => 1-octadecanoyl-sn-glycero-3-phosphate + (5Z,8Z,11Z,14Z)-eicosatetraenoate + H(+) [RHEA:40451] PMID:9425121
  1-hexadecanoyl-sn-glycero-3-phosphocholine + H2O => sn-glycerol 3-phosphocholine + hexadecanoate + H(+) [RHEA:40435] PMID:12672805, PMID:16617059
  2-(prostaglandin E2)-sn-glycero-3-phosphoethanolamine + H2O => sn-glycero-3-phosphoethanolamine + prostaglandin E2 + H(+) [RHEA:53704] PMID:27642067
  2-[(15S)-hydroxy-(5Z,8Z,11Z,13E)-eicosatetraenoyl]-sn-glycero-3-phosphocholine + H2O => (15S)-hydroxy-(5Z,8Z,11Z,13E)-eicosatetraenoate + sn-glycerol 3-phosphocholine + H(+) [RHEA:53700] PMID:27642067
  2-[(15R)-hydroxy-(5Z,8Z,11Z,13E)-eicosatetraenoyl]-sn-glycero-3-phosphocholine + H2O => (15R)-hydroxy-(5Z,8Z,11Z,13E)-eicosatetraenoate + sn-glycerol 3-phosphocholine + H(+) [RHEA:53696] PMID:27642067
  2-(prostaglandin E2)-sn-glycero-3-phosphocholine + H2O => prostaglandin E2 + sn-glycerol 3-phosphocholine + H(+) [RHEA:53692] PMID:27642067
  2-[(11R)-hydroxy-(5Z,8Z,12E,14Z)-eicosatetraenoyl]-sn-glycero-3-phosphocholine + H2O => (11R)-hydroxy-(5Z,8Z,12E,14Z)-eicosatetraenoate + sn-glycerol 3-phosphocholine + H(+) [RHEA:53688] PMID:27642067
  1-(5Z,8Z,11Z,14Z-eicosatetraenoyl)-2-O-hexadecyl-sn-glycero-3-phosphocholine + H2O => 2-O-hexadecyl-sn-glycero-3-phosphocholine + (5Z,8Z,11Z,14Z)-eicosatetraenoate + H(+) [RHEA:41271] PMID:7794891
  1-octadecanoyl-2-(5Z,8Z,11Z,14Z-eicosatetraenoyl)-sn-glycero-3-phosphocholine + glycerol => 1-(5Z,8Z,11Z,14Z-eicosatetraenoyl)-glycerol + 1-octadecanoyl-sn-glycero-3-phosphocholine [RHEA:41099] PMID:7794891
  1-octadecanoyl-2-(9Z,12Z,15Z-octadecatrienoyl)-sn-glycero-3-phosphocholine + glycerol => 1-(9Z,12Z,15Z-octadecatrienoyl)-glycerol + 1-octadecanoyl-sn-glycero-3-phosphocholine [RHEA:41087] PMID:7794891
  Regulation: Activated by cytosolic calcium, which is necessary for binding to membrane lipids (PubMed:12672805). Activated by phosphorylation in response to mitogenic stimuli (PubMed:8381049). Activated by ceramide-1-phosphate. Binding (via C2 domain) to ceramide-1-phosphate increases the affinity for membrane lipids (PubMed:17472963). Can be activated by phosphoinositides in the absence of calcium (PubMed:12672805). Inhibited by ANXA5 in a calcium- and substrate-dependent way (PubMed:9425121).
  Location: Cytoplasm. Golgi apparatus membrane. Nucleus envelope
  Evidence for the pathway: experimental (PMID:18451993)

Pathway: arachidonate metabolism (lipid metabolism) in Homo sapiens (Human). (part 2 of 2)
